A human signalling or metabolic network element (an asterisk marks a variant)

[Definition]
(SLC7A5+SLC3A2) -> FLCN -> RRAGA/B/C/D -> mTORC1

[Steps]
1. (SLC7A5+SLC3A2) activates FLCN.
2. FLCN activates RRAGA/B/C/D (RRAGA+RRAGB+RRAGC+RRAGD).
3. RRAGA/B/C/D activates mTORC1 (MTOR+RPTOR+AKT1S1+DEPTOR+MLST8+TELO2+TTI1).

[Genes]
  SLC7A5; solute carrier family 7 member 5 (GeneID 8140)
  SLC3A2; solute carrier family 3 member 2 (GeneID 6520)
  FLCN; folliculin (GeneID 201163)
  RRAGA; Ras related GTP binding A (GeneID 10670)
  RRAGB; Ras related GTP binding B (GeneID 10325)
  RRAGC; Ras related GTP binding C (GeneID 64121)
  RRAGD; Ras related GTP binding D (GeneID 58528)
  MTOR; mechanistic target of rapamycin kinase (GeneID 2475)
  RPTOR; regulatory associated protein of MTOR complex 1 (GeneID 57521)
  AKT1S1; AKT1 substrate 1 (GeneID 84335)
  DEPTOR; DEP domain containing MTOR interacting protein (GeneID 64798)
  MLST8; MTOR associated protein, LST8 homolog (GeneID 64223)
  TELO2; telomere maintenance 2 (GeneID 9894)
  TTI1; TELO2 interacting protein 1 (GeneID 9675)

The network described above: FLCN-mTORC1 signaling pathway
KEGG network element N01584, Homo sapiens
Type: Reference

[Network maps]
  mTOR signaling (nt06522)

[Pathways]
  mTOR signaling pathway (hsa04150)

[References]
  Bar-Peled L and Sabatini DM. Regulation of mTORC1 by amino acids. Trends Cell Biol 24:400-6 (2014) doi:10.1016/j.tcb.2014.03.003
  Shimobayashi M and Hall MN. Multiple amino acid sensing inputs to mTORC1. Cell Res 26:7-20 (2016) doi:10.1038/cr.2015.146
  Huang K and Fingar DC. Growing knowledge of the mTOR signaling network. Semin Cell Dev Biol 36:79-90 (2014) doi:10.1016/j.semcdb.2014.09.011
